Possible Homo sapiens genes, matched automatically to the figure's text: GPX4, SLC7A11, SLC3A2, STAT3, ACSL4, LPCAT3, METTL14, IGF2BP2, SOD2, VDR, SIRT3

Caption: Mechanistic networks driving ferroptosis in colitis. This figure details the core biochemical execution modules and their upstream regulators in intestinal epithelial cells (IECs). The network consists of four primary nodes: (1) Antioxidant Axis Failure, centered on System Xc−, GSH synthesis, and GPX4; (2) Iron Overload and Fenton Reaction, involving diet and metabolic iron accumulation; (3) the Lipid Remodeling Network, driven by the polyunsaturated fatty acid (PUFA) pathway and ACSL4 upregulation; and (4) Mitochondrial Amplification, where dysregulation of the VDR-SIRT3-SOD2 axis leads to mtROS accumulation and characteristic cristae loss
Paper: Mechanistic Networks, Cellular Specificity, and Therapeutic Opportunities of Ferroptosis in Ulcerative Colitis. Jia-Le Yi, et al. Pharmaceuticals (Basel). 2026 Jun;19(6). PMC13305161, F2
Pathway figure: Mechanistic networks driving ferroptosis in colitis
